(R)-pantothenate biosynthesis in Campylobacter jejuni (strain RM1221)

Class: Cofactor biosynthesis

Sub-pathway: (R)-pantoate from 3-methyl-2-oxobutanoate
Step 1 of 2: 3-methyl-2-oxobutanoate hydroxymethyltransferase, gene panB (CJE0343), UniProt Q5HWH3, EC 2.1.2.11
  (6R)-5,10-methylene-5,6,7,8-tetrahydrofolate + 3-methyl-2-oxobutanoate + H2O = 2-dehydropantoate + (6S)-5,6,7,8-tetrahydrofolate [RHEA:11824]
  Cofactors: Mg(2+)
  Location: Cytoplasm
  Function: Catalyzes the reversible reaction in which hydroxymethyl group from 5,10-methylenetetrahydrofolate is transferred onto alpha-ketoisovalerate to form ketopantoate.
  Evidence for the pathway: by sequence model

Sub-pathway: beta-alanine from L-aspartate
Step 1 of 1: Aspartate 1-decarboxylase, gene panD (CJE0341), UniProt Q5HWH5, EC 4.1.1.11
  L-aspartate + H(+) = beta-alanine + CO2 [RHEA:19497]
  Cofactors: pyruvate
  Location: Cytoplasm
  Function: Catalyzes the pyruvoyl-dependent decarboxylation of aspartate to produce beta-alanine.
  Evidence for the pathway: by sequence model

Sub-pathway: (R)-pantothenate from (R)-pantoate and beta-alanine
Step 1 of 1: Pantothenate synthetase, gene panC (CJE0342), UniProt Q5HWH4, EC 6.3.2.1
  (R)-pantoate + beta-alanine + ATP = (R)-pantothenate + AMP + diphosphate + H(+) [RHEA:10912]
  Location: Cytoplasm
  Evidence for the pathway: by sequence model
